Reaction: alpha-tocotrienol [side 1] = alpha-tocotrienol [side 2]
Mass and charge balanced. Transport between compartments.
Compounds:
- alpha-tocotrienol (MNXM10684; chebi:33270), C29H44O2, charge 0, SMILES CC(C)=CCC/C(C)=C/CC/C(C)=C/CC[C@]1(C)CCC2=C(C)C(O)=C(C)C(C)=C2O1

The same reaction in each source database:
- BiGG: Alpha-Tocotrienol [cytosol] = Alpha-Tocotrienol [extracellular]
- BiGG: Alpha-Tocotrienol [model boundary] = Alpha-Tocotrienol [cytosol]
- BiGG: Alpha-Tocotrienol [model boundary] = Alpha-Tocotrienol [extracellular]
- VMH: alpha-tocotrienol [extracellular] => alpha-tocotrienol [cytosol]
- VMH: alpha-tocotrienol [cytosol] => alpha-tocotrienol [endoplasmic reticulum]

Names: Alpha-tocotrienol (Vit. E) transport; Alpha-Tocotrienol demand; Alpha-Tocotrienol exchange

Source identifiers: BiGG AVITE2t, BiGG DM_avite2_c, BiGG EX_avite2_e, VMH AVITE2t, VMH HMR_6425
MetaNetX MNXR96147
